(S)-beta-Tyrosine
KEGG compound C21308

Properties
Formula: C9H11NO3
Exact mass: 181.0739
Mol weight: 181.19

Reactions
L-Tyrosine <=> (S)-beta-Tyrosine (R11366, EC 5.4.3.6)
ATP + (S)-beta-Tyrosine + Peptidyl-carrier protein <=> AMP + Diphosphate + (S)-beta-Tyrosyl-[pcp] (R11367, EC 6.2.1.-)

Pathways
Biosynthesis of enediyne antibiotics (map01059)
Metabolic pathways (map01100)
Biosynthesis of secondary metabolites (map01110)

Modules
C-1027 beta-amino acid moiety biosynthesis, tyrosine => 3-chloro-4,5-dihydroxy-beta-phenylalanyl-PCP (M00827)
Maduropeptin beta-hydroxy acid moiety biosynthesis, tyrosine => 3-(4-hydroxyphenyl)-3-oxopropanoyl-PCP (M00828)

Cross-references
PubChem: 319902556
PDB-CCD: IB9[PDBj]
